# HSPBP1
Organism: Homo sapiens
Identifier: Q9NZL4
Protein name: Hsp70-binding protein 1

Regulation collected from pathway and interaction resources:
MAP3K1 (Mitogen-activated protein kinase kinase kinase 1) acts on HSPBP1 [PhosphoPoint, SPIKE; PMID 14743216]
Binding partners, no direction known: HSPA2 [HINT, HPRD, IntAct, SPIKE; PMID 33961781, 35271311, 16189514, 16713569, 25416956]; HSPA4 [BioGRID, HINT, HPRD; PMID 19659607, 14503850]; HSPA5 [HINT, HPRD; PMID 19659607, 24473200]; HSPA8 [HINT, HPRD, IntAct, Lit-BM-17, SPIKE; PMID 29568061, 33961781, 35271311, 19659607, 9830037, 16169070, 16189514, 25416956, 15215316, 25036637, 26186194]; LRIF1 [HPRD, HuRI, SPIKE; PMID 16169070]

Intercellular roles and location: ecm, extracellular, intracellular